MNXR134017: reaction in the MetaNetX namespace

Reaction: N-Succinyl-D-serine (MNXM164971) = Succinylserine (MNXM164982)
Not balanced or not checked.
EC numbers: 5.1.1

The same reaction in each source database:
- SABIO-RK 9807: N-Succinyl-L-serine = N-Succinyl-D-serine
